enviPath rule N-aliphatic-s-triazine > Amino-s-triazine: [H][#6;A:2][#7:1]-[c:6]1[n:11][c:10][n:9][c:8][n:7]1>>[H][#7:1]-[c:6]1[n:11][c:10][n:9][c:8][n:7]1.[#6;A:2]=O

[H][#6;A:2][#7:1]-[c:6]1[n:11][c:10][n:9][c:8][n:7]1
[H][#7:1]-[c:6]1[n:11][c:10][n:9][c:8][n:7]1.[#6;A:2]=O